Isoflurophate
Bos taurus, Comparative Toxicogenomics Database, MeSH D007531

Isoflurophate results in decreased activity of protein:
- ACHE (PMID 17615116)

Interactions in context:
- Pyridostigmine Bromide inhibits the reaction [Isoflurophate results in decreased activity of ACHE protein] (PMID 21972196)
